An enzyme

This enzyme is Deleted entry.
EC 4.2.99.6
Class: Lyases > Carbon-oxygen lyases > Other carbon-oxygen lyases

## Comment
* Deleted entry: chondroitin sulfate lyase. Now included with EC 4.2.2.4 (chondroitin ABC lyase) and EC 4.2.2.5 (chondroitin AC lyase)

## History
* EC 4.2.99.6 created 1965, deleted 1972
